Pathway figure: Aflatoxin B1 biosynthesis
Paper: Deconstruction of Iterative Multidomain Polyketide Synthase Function. Jason M. Crawford, et al. Science. 2008 Apr 11;320(5873):243-246. PMC2480491, F1

Caption: Aflatoxin B1 biosynthesis. (A) Biosynthetic pathway. PksA accepts a C6 fatty acid from the associated fatty acid synthase subunits (HexA/HexB) and homologates acetyl units while attached to either the acyl carrier protein (ACP) or ketosynthase (KS) to a fixed chain length (octaketide), as shown in the hypothetical intermediate 1 (shown as the keto form), R = ACP or KS. PksA controls specific cyclization chemistry to release the norsolorinic acid anthrone (), which is auto-oxidized in vitro to norsolorinic acid (). 3 is processed through a series of oxidative rearrangements to aflatoxin B1 (). (B) Fungal nonreducing PKS domain architecture (PksA). Domains include SAT, KS, malonyl-CoA:ACP transacylase (MAT), PT, ACP, and thioesterase/Claisen cyclase (TE/CLC). Many known and apparently homologous enzymes that share similar domain organization synthesize an assortment of products with alternative chain lengths and cyclization scaffolds ().
